Relations of Homo sapiens SLAMF7 in Comparative Toxicogenomics Database, through Pathway Commons

SLAMF7 is affected by (-)-demecolcine [PMID 23649840]; Lactic Acid [PMID 30851411]; N(alpha)-methyl-L-tryptophan [PMID 31054353]; N-Nitrosopyrrolidine [PMID 32234424]; O-methyleugenol [PMID 32234424]; S-(1,2-dichlorovinyl)-L-cysteine [PMID 35811015]; Vincristine [PMID 23649840]; aflatoxin B1 [PMID 22100608, 32234424]; aldehyde [PMID 25014914]; all-trans-retinoic acid [PMID 33167477]; benzo[a]pyrene [PMID 27901495, 30453624, 32234424]; beta-naphthoflavone [PMID 32858204]; butanal [PMID 26079696]; diuron [PMID 35967413]; ethyl methanesulfonate [PMID 23649840]; formaldehyde [PMID 23649840, 28937961]; hydroxychloroquine [PMID 28863153]; lipopolysaccharide [PMID 35811015]; methotrexate [PMID 28863153]; methyl methanesulfonate [PMID 23649840]; nickel atom [PMID 23195993, 24768652, 25583101]; nickel sulfate [PMID 22714537]; paracetamol [PMID 26690555]; pentanal [PMID 26079696]; propanal [PMID 26079696].
SLAMF7 is affected by protein kinase inhibitor [PMID 28003376]; silicon dioxide [PMID 25895662]; sodium arsenite [PMID 22714537, 34032870]; sulfasalazine [PMID 28863153].